Curated chemical-gene interactions, Comparative Toxicogenomics Database
Organism: Oryzias latipes

Interactions in context:
- [Surface-Active Agents co-treated with the compound] results in decreased expression of ABHD4 mRNA (PMID 22467014)
- [Surface-Active Agents co-treated with the compound] results in increased expression of ACADL mRNA (PMID 22467014)
- [Surface-Active Agents co-treated with the compound] results in increased expression of AGMO mRNA (PMID 22467014)
- [Surface-Active Agents co-treated with the compound] results in increased expression of AKR1A1A mRNA (PMID 22467014)
- [Surface-Active Agents co-treated with the compound] results in increased expression of ALDH3B1 mRNA (PMID 22467014)
- [Surface-Active Agents co-treated with the compound] results in increased expression of ANGPTL7 mRNA (PMID 22467014)
- [Surface-Active Agents co-treated with the compound] results in increased expression of ARFIP1 mRNA (PMID 22467014)
- [Surface-Active Agents co-treated with the compound] results in increased expression of ATAD5 mRNA (PMID 22467014)
- [Surface-Active Agents co-treated with the compound] results in increased expression of ATL2 mRNA (PMID 22467014)
- [Surface-Active Agents co-treated with the compound] results in increased expression of ATP1A1A.4 mRNA (PMID 22467014)
- [Surface-Active Agents co-treated with the compound] results in increased expression of BCL11B mRNA (PMID 22467014)
- [Surface-Active Agents co-treated with the compound] results in increased expression of C1QTNF4 mRNA (PMID 22467014)
- [Surface-Active Agents co-treated with the compound] results in increased expression of C8A mRNA (PMID 22467014)
- [Surface-Active Agents co-treated with the compound] results in increased expression of C8B mRNA (PMID 22467014)
- [Surface-Active Agents co-treated with the compound] results in increased expression of C9 mRNA (PMID 22467014)
- [Surface-Active Agents co-treated with the compound] results in increased expression of CBLN2 mRNA (PMID 22467014)
- [Surface-Active Agents co-treated with the compound] results in increased expression of CD68 mRNA (PMID 22467014)
- [Surface-Active Agents co-treated with the compound] results in increased expression of CDH2 mRNA (PMID 22467014)
- [Surface-Active Agents co-treated with the compound] results in increased expression of CLINT1A mRNA (PMID 22467014)
- [Surface-Active Agents co-treated with the compound] results in increased expression of COL1A1B mRNA (PMID 22467014)
- [Surface-Active Agents co-treated with the compound] results in increased expression of COL1A2 mRNA (PMID 22467014)
- [Surface-Active Agents co-treated with the compound] results in decreased expression of CORO1B mRNA (PMID 22467014)
- [Surface-Active Agents co-treated with the compound] results in increased expression of CPN1 mRNA (PMID 22467014)
- [Surface-Active Agents co-treated with the compound] results in increased expression of CYB5B mRNA (PMID 22467014)
- [Surface-Active Agents co-treated with the compound] results in increased expression of DDR2 mRNA (PMID 22467014)
- [Surface-Active Agents co-treated with the compound] results in increased expression of DDX5 mRNA (PMID 22467014)
- [Surface-Active Agents co-treated with the compound] results in increased expression of DQX1 mRNA (PMID 22467014)
- [Surface-Active Agents co-treated with the compound] results in decreased expression of DUSP2 mRNA (PMID 22467014)
- [Surface-Active Agents co-treated with the compound] results in increased expression of DUSP26 mRNA (PMID 22467014)
- [Surface-Active Agents co-treated with the compound] results in increased expression of ENO1 mRNA (PMID 22467014)
- [Surface-Active Agents co-treated with the compound] results in decreased expression of F11 mRNA (PMID 22467014)
- [Surface-Active Agents co-treated with the compound] results in increased expression of F7 mRNA (PMID 22467014)
- [Surface-Active Agents co-treated with the compound] results in increased expression of FIBCD1 mRNA (PMID 22467014)
- [Surface-Active Agents co-treated with the compound] results in increased expression of FKBP5 mRNA (PMID 22467014)
- [Surface-Active Agents co-treated with the compound] results in increased expression of FRRS1 mRNA (PMID 22467014)
- [Surface-Active Agents co-treated with the compound] results in increased expression of FSD1 mRNA (PMID 22467014)
- [Surface-Active Agents co-treated with the compound] results in increased expression of FUCA2 mRNA (PMID 22467014)
- [Surface-Active Agents co-treated with the compound] results in increased expression of GOLGA7 mRNA (PMID 22467014)
- [Surface-Active Agents co-treated with the compound] results in increased expression of HDGFL2 mRNA (PMID 22467014)
- [Surface-Active Agents co-treated with the compound] results in increased expression of IGFALS mRNA (PMID 22467014)
- [Surface-Active Agents co-treated with the compound] results in increased expression of IL4I1 mRNA (PMID 22467014)
- [Surface-Active Agents co-treated with the compound] results in increased expression of IMPA1 mRNA (PMID 22467014)
- [Surface-Active Agents co-treated with the compound] results in increased expression of ING5 mRNA (PMID 22467014)
- [Surface-Active Agents co-treated with the compound] results in increased expression of IVD mRNA (PMID 22467014)
- [Surface-Active Agents co-treated with the compound] results in increased expression of KCNA2 mRNA (PMID 22467014)
- [Surface-Active Agents co-treated with the compound] results in increased expression of KFH-G mRNA (PMID 22467014)
- [Surface-Active Agents co-treated with the compound] results in increased expression of KIRREL1 mRNA (PMID 22467014)
- [Surface-Active Agents co-treated with the compound] results in increased expression of LDHD mRNA (PMID 22467014)
- [Surface-Active Agents co-treated with the compound] results in increased expression of LECT2 mRNA (PMID 22467014)
- [Surface-Active Agents co-treated with the compound] results in increased expression of LPAR5A mRNA (PMID 22467014)
- [Surface-Active Agents co-treated with the compound] results in increased expression of LRIG3 mRNA (PMID 22467014)
- [Surface-Active Agents co-treated with the compound] results in increased expression of MAP7D1 mRNA (PMID 22467014)
- [Surface-Active Agents co-treated with the compound] results in increased expression of MAPK8IP3 mRNA (PMID 22467014)
- [Surface-Active Agents co-treated with the compound] results in increased expression of MATN4 mRNA (PMID 22467014)
- [Surface-Active Agents co-treated with the compound] results in increased expression of MDH1B mRNA (PMID 22467014)
- [Surface-Active Agents co-treated with the compound] results in increased expression of MED17 mRNA (PMID 22467014)
- [Surface-Active Agents co-treated with the compound] results in increased expression of MIPB mRNA (PMID 22467014)
- [Surface-Active Agents co-treated with the compound] results in increased expression of MPPE1 mRNA (PMID 22467014)
- [Surface-Active Agents co-treated with the compound] results in increased expression of MRRF mRNA (PMID 22467014)
- [Surface-Active Agents co-treated with the compound] results in increased expression of MSTO1 mRNA (PMID 22467014)
- [Surface-Active Agents co-treated with the compound] results in increased expression of MT mRNA (PMID 22467014)
- [Surface-Active Agents co-treated with the compound] results in increased expression of MTPN mRNA (PMID 22467014)
- [Surface-Active Agents co-treated with the compound] results in increased expression of MYOC mRNA (PMID 22467014)
- [Surface-Active Agents co-treated with the compound] results in increased expression of NCAM1 mRNA (PMID 22467014)
- [Surface-Active Agents co-treated with the compound] results in increased expression of NCAN mRNA (PMID 22467014)
- [Surface-Active Agents co-treated with the compound] results in increased expression of NDRG1 mRNA (PMID 22467014)
- [Surface-Active Agents co-treated with the compound] results in decreased expression of NFKBIZ mRNA (PMID 22467014)
- [Surface-Active Agents co-treated with the compound] results in increased expression of NFS1 mRNA (PMID 22467014)
- [Surface-Active Agents co-treated with the compound] results in increased expression of NINJ2 mRNA (PMID 22467014)
- [Surface-Active Agents co-treated with the compound] results in increased expression of NSUN6 mRNA (PMID 22467014)
- [Surface-Active Agents co-treated with the compound] results in increased expression of NUAK2 mRNA (PMID 22467014)
- [Surface-Active Agents co-treated with the compound] results in increased expression of NUCB2A mRNA (PMID 22467014)
- [Surface-Active Agents co-treated with the compound] results in increased expression of P2RX1 mRNA (PMID 22467014)
- [Surface-Active Agents co-treated with the compound] results in increased expression of PACSIN1 mRNA (PMID 22467014)
- [Surface-Active Agents co-treated with the compound] results in increased expression of PAH mRNA (PMID 22467014)
- [Surface-Active Agents co-treated with the compound] results in increased expression of PHF14 mRNA (PMID 22467014)
- [Surface-Active Agents co-treated with the compound] results in increased expression of PITPNC1 mRNA (PMID 22467014)
- [Surface-Active Agents co-treated with the compound] results in increased expression of PKM mRNA (PMID 22467014)
- [Surface-Active Agents co-treated with the compound] results in increased expression of PLPP1 mRNA (PMID 22467014)
- [Surface-Active Agents co-treated with the compound] results in decreased expression of PNPLA4 mRNA (PMID 22467014)
- [Surface-Active Agents co-treated with the compound] results in increased expression of POLD1 mRNA (PMID 22467014)
- [Surface-Active Agents co-treated with the compound] results in increased expression of PRKCBP1L mRNA (PMID 22467014)
- [Surface-Active Agents co-treated with the compound] results in increased expression of PRKRA mRNA (PMID 22467014)
- [Surface-Active Agents co-treated with the compound] results in increased expression of PRSS35 mRNA (PMID 22467014)
- [Surface-Active Agents co-treated with the compound] results in increased expression of PSMB7 mRNA (PMID 22467014)
- [Surface-Active Agents co-treated with the compound] results in increased expression of RAB27A mRNA (PMID 22467014)
- [Surface-Active Agents co-treated with the compound] results in decreased expression of RHOQ mRNA (PMID 22467014)
- [Surface-Active Agents co-treated with the compound] results in increased expression of RNF115 mRNA (PMID 22467014)
- [Surface-Active Agents co-treated with the compound] results in increased expression of RPE65 mRNA (PMID 22467014)
- [Surface-Active Agents co-treated with the compound] results in increased expression of SCAF4 mRNA (PMID 22467014)
- [Surface-Active Agents co-treated with the compound] results in decreased expression of SCD2 mRNA (PMID 22467014)
- [Surface-Active Agents co-treated with the compound] results in increased expression of SEC22A mRNA (PMID 22467014)
- [Surface-Active Agents co-treated with the compound] results in increased expression of SERPINA1 mRNA (PMID 22467014)
- [Surface-Active Agents co-treated with the compound] results in increased expression of SHKBP1 mRNA (PMID 22467014)
- [Surface-Active Agents co-treated with the compound] results in increased expression of SID4 mRNA (PMID 22467014)
- [Surface-Active Agents co-treated with the compound] results in increased expression of SLC25A5 mRNA (PMID 22467014)
- [Surface-Active Agents co-treated with the compound] results in increased expression of SLC6A1 mRNA (PMID 22467014)
- [Surface-Active Agents co-treated with the compound] results in increased expression of SMAD2 mRNA (PMID 22467014)
- [Surface-Active Agents co-treated with the compound] results in increased expression of SMARCB1 mRNA (PMID 22467014)
- [Surface-Active Agents co-treated with the compound] results in increased expression of SMARCC1 mRNA (PMID 22467014)
- [Surface-Active Agents co-treated with the compound] results in increased expression of SRRT mRNA (PMID 22467014)
- [Surface-Active Agents co-treated with the compound] results in increased expression of TFAP2C mRNA (PMID 22467014)
- [Surface-Active Agents co-treated with the compound] results in increased expression of TNIK mRNA (PMID 22467014)
- [Surface-Active Agents co-treated with the compound] results in decreased expression of TOR2A mRNA (PMID 22467014)
- [Surface-Active Agents co-treated with the compound] results in increased expression of TSNAX mRNA (PMID 22467014)
- [Surface-Active Agents co-treated with the compound] results in increased expression of TSPAN1 mRNA (PMID 22467014)
- [Surface-Active Agents co-treated with the compound] results in increased expression of UBE2D2 mRNA (PMID 22467014)
- [Surface-Active Agents co-treated with the compound] results in decreased expression of UBE2G1 mRNA (PMID 22467014)
- [Surface-Active Agents co-treated with the compound] results in increased expression of USP39 mRNA (PMID 22467014)
- [Surface-Active Agents co-treated with the compound] results in increased expression of ZBTB5 mRNA (PMID 22467014)

Compound: Glyphosate (MeSH D000097797)
